Candidate Homo sapiens genes, from OCR of the figure and alias matching: RHOA, LIMK2, LIMK1, CDC42

Caption: Schematic representation of the microfilament signaling pathway. Actin cytoskeletal remodeling is driven by Rho GTPases (RhoA, Rac, and Cdc42), which act as molecular switches to regulate cell motility. RhoA activates ROCK kinases, phosphorylating LIMK1/2 to inhibit cofilin’s actin-severing activity, thereby stabilizing F-actin, while phosphatases restore cofilin function for dynamic turnover. RhoA also activates mDia formins, which cooperate with profilin to deliver ATP-G-actin for linear filament elongation at the barbed ends. Conversely, Rac and Cdc42 promote branched actin networks via WRC-Arp2/3 activation, with feedback regulation that ensures pulsatile dynamics. The balance between RhoA-driven linear assembly (mDia-profilin) and Rac/Cdc42-mediated branching (Arp2/3), coupled with cofilin-phosphatase cycling, orchestrates actomyosin contractility. Red arrows: the sequence of signals activation; black arrows: the direction of actin filament dynamics
Paper: FGF-Mediated Axon Guidance: Role of Downstream Signaling Pathways in Cytoskeletal Control. Jiyuan Li, et al. Cells. 2025 Jun;14(11). PMC12153588, F4
Pathway figure: Microfilament signaling pathway
